Caption: A hypothetical molecular mechanisms of stigmasterol (SS) induced anticancer properties in gastric cancer cells. SS simultaneously induces apoptosis and protective autophagy by inhibiting Akt/mTOR pathway in gastric cancer cells.
Paper: Stigmasterol Simultaneously Induces Apoptosis and Protective Autophagy by Inhibiting Akt/mTOR Pathway in Gastric Cancer Cells. Huange Zhao, et al. Front Oncol. 2021;11:629008. PMC7940753, F7
Pathway figure: Hypothetical molecular mechanisms of stigmasterol (SS) induced anticancer properties in gastric cancer cells
